MNXR204051: reaction in the MetaNetX namespace

Reaction: UDP (MNXM1102128) + 6-beta-OH-gliclazide-glucuronide (MNXM1560296) + 2 H(+) (MNXM1) = UDP-alpha-D-glucuronate (MNXM1104890) + 6-beta-OH-gliclazide (MNXM118435)
Mass and charge balanced.
Compounds:
- UDP (MNXM1102128; chebi:58223), C9H11N2O12P2, charge -3, SMILES O=C1C=CN([C@@H]2O[C@H](COP(=O)([O-])OP(=O)([O-])[O-])[C@@H](O)[C@H]2O)C(=O)N1
- 6-beta-OH-gliclazide-glucuronide (MNXM1560296; vmhM:6bhglzglc), C21H27N3O10S, charge -2, SMILES CC1=CC=C(S(=O)(=O)NC(=O)[N-]N2CC3CCC(OC4OC(C(=O)[O-])C(O)C(O)C4O)C3C2)C=C1
- H(+) (MNXM1; mnx:PROTON), H, charge 1, SMILES [H+]
- UDP-alpha-D-glucuronate (MNXM1104890; chebi:58052), C15H19N2O18P2, charge -3, SMILES O=C1C=CN([C@@H]2O[C@H](COP(=O)([O-])OP(=O)([O-])O[C@H]3O[C@H](C(=O)[O-])[C@@H](O)[C@H](O)[C@H]3O)[C@@H](O)[C@H]2O)C(=O)N1
- 6-beta-OH-gliclazide (MNXM118435; biggM:6bhglz), C15H21N3O4S, charge 0, SMILES CC1=CC=C(S(=O)(=O)NC(=O)NN2CC3CCC(O)C3C2)C=C1

The same reaction in each source database:
- VMH 6BHGLZGLChr: UDP-D-glucuronate + 6-beta-OH-gliclazide => h + UDP + 6-beta-OH-gliclazide-glucuronide
